Ortholog: small nucleolar RNA SNOR126
KEGG ortholog K28304
Symbol: SNOR126

Functional classification:
  KEGG Orthology (KO) > Brite Hierarchies > Protein families: genetic information processing > Ribosome biogenesis
  KEGG Orthology (KO) > Brite Hierarchies > RNA family > Non-coding RNAs
  Ribosome biogenesis > Related small nucleolar RNAs > Box C/D snoRNAs > SnoRNAs act as guides for 2'-O-ribose methylation
  Non-coding RNAs > Small nucleolar RNA

Genes in model organisms:
  Arabidopsis thaliana (thale cress): AT5G09495

References:
  Chen HM and Wu SH. Mining small RNA sequencing data: a new approach to identify small nucleolar RNAs in Arabidopsis. Nucleic Acids Res 37:e69 (2009) PMID:19357091
